EC 3.2.1.1: alpha-amylase (BRENDA) (part 44 of 48)

Crystal structure (continued):
- purified recombinant TVAII mutant enzyme D325N complexed with alpha-panosylpanose, hanging drop vapour diffusion method, 0.0015 ml of 20 mg/ml protein in 5 m Tris-HCl, pH 7.5, is mixed with 0.0015 ml of reservoir solution containing 1% w/v PEG 6000, 5 mM CaCl2, and 40 mM MES-NaOH, pH 6.1, soaking of crystals in cryoprotection solution containing 20% v/v 2-methyl-2,4-pentanediol, 20% w/v PEG 6000, and 2.5 mM CaCl2, X-ray diffraction structure determination and analysis at 2.2 A resolution, modelling; Thermoactinomyces vulgaris [Mizuno 2004]
- purified recombinant wild-type pancreatic enzyme, in complex with inhibitors acarbose, isoacarbose, or acarviosine-glucose, hanging drop vapour diffusion method, 0.005 ml of protein solution containing 16.3 mg/ml protein is mixed with 0.005 ml of reservoir solution containing 60% 2-methyl-2,4-pentanediol and 100 mM cacodylate, pH 7.5, 1 month, X-ray diffraction structure determination and analysis at 1.9-2.2 A resolution; Homo sapiens [Li 2005]
- recombinant enzyme; Bacillus sp. (in: Bacteria) [Ikawa 1998]
- recombinant wild-type and N298S variant HPAs are crystallized using the hanging drop vapor diffusion method; Homo sapiens [Maurus 2008]
- sitting-drop vapour-diffusion method. The first crystal form is obtained by crystallization of BHA at room temperature in the presence of acarbose and maltose, resolution of 1.9 A. The crystal belong to space group P2(1)2(1)2(1), with unit-cell parameters a = 47.0, b = 73.5, c = 151.1 A. The second crystal form is obtained by pH-induced crystallization of BHA in a MES-HEPES-boric acid buffer (MHB buffer) at 30°C. The solubility of BHA in MHB has a retrograde temperature dependency and crystallization of BHA is only possible by raising the temperature to at least 25°C. Data are collected at cryogenic temperature to a resolution of 2.0 A. The crystal belong to space group P2(1)2(1)2(1), with unit-cell parameters a = 38.6, b = 59.0, c = 209.8 A; Sutcliffiella halmapala [Lyhne-Iversen 2006]
- SusG D498N mutant with bound maltoheptaose, Ca2+ replaces the Mg2+ ion observed in the apo structure, X-ray diffraction structure determination and analysis at 2.3 A resolution; Bacteroides thetaiotaomicron [Koropatkin 2010]
- the circular dichroism spectrocopic data reveal the native alpha-amylase gt to contain 25% alpha-helix, 21% beta-sheet, and 54% random coils at pH 8.0. The fluorescence intensity increases with a shift in pH from neutral to acidic range while it decreases with increasing pH. With the pH change from neutral to basic, there is no significant change in the alpha-helix content. As the temperature increases from 40 to 110°C, no change in the alpha-helix content is observed, which remains around 22% at all temperatures; Geobacillus thermoleovorans [Uma Maheswar Rao 2008]
- the circular dichroism spectrum shows two minima at 208 and 222 nm. Secondary structure analysis of the spectra estimated 31% alpha-helix, 15% beta-sheet, and 54% random coils; Vigna radiata [Tripathi 2008]
- the structures of AMY1 Y380A and S378P are compared with the wild-type enzyme both in free form and in complex with acarbose; Hordeum vulgare [Bozonnet 2007]
- tiny needle crystals are formed in 35 mM Na-acetate, pH 4.6, 35 mM CaCl2, 6.25% 2-propanol in the presence of 1.23% of the pseudo-oligosaccharide inhibitor acarbose at a protein concentration of 10 mg/ml, crystals diffract to 2.0 A resolution; Geobacillus stearothermophilus [Suvd 2001]
- two complexes of AmyB with carbohydrate ligands: the 1.35-A-resolution structure with the acarbose transglycosylation product, and the 2.2-A-resolution conplex of AmyB with alpha-cyclodextrin and hydrolysis products of maltoheptaose. The AmyB-acarbose complex includes residues 15-599, 1 acarbose molecule, 1 acarbose derived nonsaccharide, 2 glucose molecules, 4 calcium ions, 1 sodium ion, and 576 water molecules. The AmyB-maltoheptaose/cyclodextrin complex includes residues 14-599, 2 maltotetraose molecules, 1 alpha-cyclodextrin molecule, 7 calcium ions, 1 sodium ion, and 260 water molecules. The active site in AMyB is located at the C-terminal end of TIM barrel, with the residues Asp350, Glu380, and Asp447 as the catalytic residues; Halothermothrix orenii [Tan 2008]

Cloning:
- acid-stable amylase; Aspergillus niger [Suganuma 2007]
- AMY1, DNA and amino acid sequence determination and analysis, cloning in Escherichia coli strain DH5alpha, expression of wild-type and mutant enzymes in Pichia pastoris strain GS115; Hordeum vulgare [Bak-Jensen 2004]
- AMY1, subcloning in Escherichia coli strain DH5alpha, expression of the alpha-amylase C-terminally fused to the Aspergillus niger glucoamlyase starch binding domain in Aspergillus niger strain AB4.1, the mutant enzyme is secreted to the culture medium due to the signal peptide of the barley alpha-amylase; Hordeum vulgare [Juge 2006]
- AmyD; Aspergillus niger [van der Kaaij 2007]
- cloned and overexpressed in Escherichia coli K12TB1; Haliotis discus discus [Nikapitiya 2009]
- cloned and overexpressed in Pichia pastoris, recombinant isoenzymes with a six-histidine fusion tag; Hordeum vulgare [Yuk 2008]
- cloned in Escherichia coli DH5alpha and XL10-Gold to pPICZA-AMY1. pPICZA-AMY1 and the mutants Y105A/Y380A, Y105A/Y380M, H395A, Y380A/H395A, Y380A, Y380M, and Y105A are expressed in Pichia pastoris; Hordeum vulgare [Nielsen 2008]
- cloning in Escherichia coli and Streptomyces sp.; Streptomyces hygroscopicus [Hoshiko 1987]
- cloning in Escherichia coli strain XL1-Blue and recombinant expression of His-tagged wild-type and mutant His-tagged enzymes in Escherichia coli strain BL21(DE3); uncultured bacterium [Yang 2016]
- cloning of a partial gene, DNA and amino acid sequence determination and analysis, expression analysis during larval development; Pagrus pagrus [Darias 2006]
- cloning, isolation and characterization of members of the amylase gene family that are expressed in pancreas, Amy-2, and in the salivary gland and liver, Amy-1; Mus musculus [Schibler 1982]
- coexpressed in a construct in Corynebacterium glutamicum, combined with Escherichia coli K-12 lysine decarboxylase for an one-step production of cadaverine. Construction of the Escherichia coli-Corynebacterium glutamicum shuttle vector, producing lysine decarboxylase under the control of the high constitutive expression promotor, and transformed this vector into Corynebaterium glutamicum. The engineered Corynebacterium glutamicum expresses both lysine decarboxlase and alpha-amylase, which retains their activity; Streptococcus equinus [Tateno 2009]
- DNA and amino acid sequence determination and analysis; Periplaneta americana [Sakai 2004]
- DNA and amino acid sequence determination and analysis, expression in Escherichia coli; Geobacillus thermodenitrificans [Ezeji 2005]
- DNA and amino acid sequence determination and analysis, phylogenetic analysis, recombinant expression of His-tagged enzyme lacking the native signal peptide in Escherichia coli strain BL21(DE3); Pseudoalteromonas sp. 2-3 [Sanchez 2019]
- DNA and amino acid sequence determination and analysis, sequence comparisons; Bacillus licheniformis [Wu 2018]
- DNA and amino acid sequence determination and analysis, sequence comparisons and phylogenetic analysis, recombinant expression of His-tagged enzyme in Escherichia coli strain BL21(DE3); Paenibacillus sp. SSG-1 [Xu 2018]
- DNA and amino acid sequence determination and analysis, sequence comparisons and phylogenetic tree, expression in Saccharomyces cerevisiae strain AH22, subcloning in Escherichia coli strain TG1; Saccharomycopsis fibuligera [Hostinova 2010]
- DNA and amino acid sequence determination and analysis, sequence comparisons and phylogenetic tree, recombinant expression; Aspergillus flavus [Karim 2018]
- DNA and amino acid sequence determination and analysis, sequence comparisons and phylogenetic tree, recombinant expression of secereted His6-tagged mutant Gs4j-amyA N-terminally fused to OmpA signal peptide in Escherichia coli strain BL21(DE3) yielding 22fold increased enzyme production and activity as compared to the wild-type strain; Geobacillus sp. 4j [Jiang 2015]
- DNA and amino acid sequence determination and analysis, sequence comparisons, recombinant expression of His-tagged enzyme in Escherichia coli strain BL21T1R(DE3) with molecular chaperones plasmid pGro7 required for enzyme solubility, subcloning in Escherichia coli strain JM109; Bacillus sp. dsh19-1 [Dou 2018]
- expresion of mutant enzymes in Escherichai coli strain MV1184; Thermoactinomyces vulgaris [Mizuno 2004]
- expressed in Bacillus subitilis WB600; Bacillus licheniformis [Liu 2008b]
- expressed in Bacillus subtilis strain WB600; Bacillus subtilis [Liu 2010a]
- expressed in Escherichia coli BL21(DE3) cells; Priestia megaterium, Thermotoga neapolitana, Geobacillus sp. [Ghollasi 2010, Park 2010, Mollania 2010]
- expressed in Escherichia coli ER2566; Geobacillus stearothermophilus [Khemakhem 2009]
- expressed in Escherichia coli MC1061 cells; Anabaena sp. [Reyes-Sosa 2010]
- expressed in Escherichia coli XL1 Blue cells; Bacillus amyloliquefaciens [Priyadharshini 2010a]
- expressed in Leuconostoc citreum strain CB2567; Lactobacillus amylovorus [Eom 2009]
- expressed in Nicotiana tabacum NT1 cells and in Escherichia coli BL21(DE3) cells; Thermotoga maritima [Santa-Maria 2009]
- expressed ion Escherichia coli BL21(DE3); Halothermothrix orenii [Tan 2008]
- expression and purification carried out using a Bac-To-Bac Baculovirus Expression System; Homo sapiens [Gyemant 2009]
- expression as inclusion bodies in Escherichia coli; Pyrococcus furiosus [Wang 2007]
- expression in Bacillus subtilis; Bacillus subtilis, Bacillus amyloliquefaciens, Geobacillus stearothermophilus [Kindle 1983, Suvd 2001]
- expression in Chlamydomonas reinhardtii chloroplast; Pyrococcus furiosus [Yang 2006]
- expression in Escherchia coli; Thermococcus hydrothermalis [Leveque 2000]
- expression in Escherichia coli; Priestia megaterium, Weizmannia coagulans, Bacillus sp. (in: Bacteria), Alicyclobacillus acidocaldarius, Schwanniomyces occidentalis, Pyrococcus furiosus, Saccharolobus solfataricus, Thermococcus onnurineus, uncultured organism, Euplotes focardii, Moneuplotes crassus, Corallococcus sp. EGB [Kindle 1983, Igarashi 1998, Schwermann 1994, Chang 2003, Kim 2010, Dong 1997, Haseltine 1999b, Lim 2007, Vester 2015, Yang 2013, Zhou 2018]
- expression in Escherichia coli and Bacillus subtilis; Pyrococcus furiosus [Jorgensen 1997]
- expression in Escherichia coli BL21 (DE3); Ruminococcus bromii [Jung 2019]
- expression in Escherichia coli strain BL21(DE3) as soluble intein fusion protein; Pyrococcus woesei [Grzybowska 2004]
- expression in Escherichia coli strain MK79, which also contains the hemoglobin gene from Vitreoscilla sp.. The hemoglobin gene enhances production of alpha-amylase; Geobacillus stearothermophilus [Liu 1992]
- expression in Escherichia coli strains JM109, HB101, HMS174(DE3), and BL21(DE3); Bacillus amyloliquefaciens [Demirkan 2005]
- expression in Escherichia coli, alpha-amylase I; Halalkalibacterium halodurans [Murakami 2007]
- expression in Escherichia coli, alpha-amylase II; Halalkalibacterium halodurans [Murakami 2007]
- expression in Escherichia coli, T7 RNA polymerase expression system; Pyrococcus sp. [Tachibana 1996]
- expression in Haloarcula japonica; Haloarcula japonica [Onodera 2013]
- expression in Lactobacillus plantarum; Lactobacillus amylovorus [Rodriguez Sanoja 2000]
- expression in Pichia pastoris; Homo sapiens, Bacillus sp. (in: Bacteria), Mus musculus, Hordeum vulgare, Musa acuminata, Oryzias latipes [Rydberg 2002, Tull 2001, Kato 2001, Bozonnet 2007, Junior 2006, Mizutani 2012]
- expression in Saccharomyces cerevisiae; Cryptococcus sp. (in: Fungi), Oryza sativa, Hordeum vulgare [Iefuji 1996, Terashima 1996b, Wong 2002]
- expression in Sacharomyces cerevisiae strain CENPK2; Saitozyma flava [Galdino 2011]
- expression in Sf9 insect cells; Homo sapiens [Ramasubbu 2004]
- expression in Streptomyces lividans TK24; Streptomyces venezuelae [Virolle 1988b]
- expression in Streptomyces lividans TK24 Streptomyces limosus; Streptomyces [Virolle 1988a]
- expression of AHA mutants in Escherichia coli; Pseudoalteromonas haloplanktis [D'Amico 2003]
- expression of His-tagged wild-type and mutant enzymes in Escherichia coli strain M15; Bacillus sp. (in: Bacteria) [Chi 2010]
- expression of wild-type and mutant enzymes in Escherichia coli strain BL21(DE3); Bacillus licheniformis [Priyadharshini 2010b]
- gene ami, recombinant expression of wild-type enzyme and deletion mutant in Bacillus subtilis strain 1A751; Geobacillus stearothermophilus [Gai 2018]
- gene amy+, DNA and amino acid sequence determination and analysis, genome and phylogenetic analysis; Lactococcus lactis [Wasko 2010]
- gene amy, DNA and amino acid sequence determination and analysis, sequence comparisons, recombinant expression of His6-tagged enzyme in Escherichia coli strain BL21(DE3); Arthrobacter agilis [Kim 2017]
- gene Amy-1E, recombinant expression of C-terminally His-tagged wild-type enzyme AmyP and chimeric mutant enzyme AmyP-Cr in Escherichia coli; uncultured bacterium [Peng 2018]
- gene amy-CS2, recombinant expression of C-terminally His-tagged chimeric mutant enzyme AmyP-Cr in Escherichia coli; Cryptococcus sp. S-2 [Peng 2018]
- gene amy-E, DNA and amino acid sequence determination and analysis, sequence comparisons and phylogenetic tree, recombinant expression of C-terminally His-tagged enzyme in Escherichia coli strain BL21(DE3)pLysS SH3; Exiguobacterium sp. [Emampour 2015]
- gene amy48, DNA and amino acid sequence determination and analysis, sequence comparisons, recombinant expression of the extracellular fraction of enzyme TfAmy48 in Escherichia coli strain BL21(DE3)pLysS. The biochemical properties of the extracellular purified recombinant enzyme (rTfAmy48) are similar to those of the native one; Tepidimonas fonticaldi [Allala 2019]
- gene amyA, sequence comparisons, recombinant overexpression in Escherichia coli strain BL21 (DE3) using the native signal peptide, method optimization leading to 8fold increased production of extracellular enzyme. The amylase activity in culture supernatant of Escherichia coli cells from non-optimized conditions is 51.2 U/ml, from optimized conditions 409.5 U/ml; Bacillus licheniformis [Roy 2015]
- gene amyC, DNA and amino acid sequence determination and analysis, overexpression in Escherichia coli; Thermotoga maritima [Ballschmiter 2006]
- gene amyH, DNA and amino acid sequence determination and analysis; Haloarcula hispanica [Hutcheon 2005]

References:
[Virolle 1988a] Virolle, M.J.; Bibb, M.J. Cloning, characterization and regulation of an alpha-amylase gene from Streptomyces limosus (1988), Mol. Microbiol., 2, 197-208.
[Virolle 1988b] Virolle, M.J.; Long, C.M.; Chang, S.; Bibb, M.J. Cloning, characterisation and regulation of an alpha-amylase gene from Streptomyces venezuelae (1988), Gene, 74, 321-334.
[Hoshiko 1987] Hoshiko, S.; Makabe, O.; Nojiri, C.; Katsumata, K.; Satoh, E.; Nagaoka, K. Molecular cloning and characterization of the Streptomyces hygroscopicus alpha-amylase gene (1987), J. Bacteriol., 169, 1029-1036.
[Kindle 1983] Kindle, K.L. Characterization and production of thermostable alpha-amylase (1983), Appl. Biochem. Biotechnol., 8, 153-170.
[Schibler 1982] Schibler, U.; Pittet, A.C.; Young, R.A.; Hagenbuechle, O.; Tosi, M.; Gellman, S.; Wellauer, P.K. The mouse alpha-amylase multigene family. Sequence organization of members expressed in the pancreas, salivary gland and liver (1982), J. Mol. Biol., 155, 247-266.
[Jorgensen 1997] Jorgensen, S.; Vorgias, C.E.; Antranikian G. Cloning, sequencing, characterization, and expression of an extracellular alpha-amylase from the hyperthermophilic archaeon Pyrococcus furiosus in Escherichia coli and Bacillus subtilis (1997), J. Biol. Chem., 272, 16335-16342.
[Igarashi 1998] Igarashi, K.; Hatada, Y.; Hagihara, H.; Saeki, K.; Takaiwa, M.; Uemura, T.; Ara, K.; Ozaki, K.; Kawai, S.; Kobayashi, T.; Ito, S. Enzymatic properties of a novel liquefying alpha-amylase from an alkaliphilic Bacillus isolate and entire nucleotide and amino acid sequences (1998), Appl. Environ. Microbiol., 64, 3282-3289.
[Schwermann 1994] Schwermann, B.; Pfau, K.; Liliensiek, B.; Schleyer, M.; Fischer, T.; Bakker, E.P. Purification, properties and structural aspects of a thermoacidophilic alpha-amylase from Alicyclobacillus acidocaldarius ATCC 27009. Insight into acidostability of proteins (1994), Eur. J. Biochem., 226, 981-991.
[Ikawa 1998] Ikawa, K.; Araki, H.; Tsujino, Y.; Hayashi, Y.; Igarashi, K.; Hatada, Y.; Hagihara, H.; Ozawa, T.; Ozaki, K.; Kobayashi, T.; Ito, S. Hyperexpression of the gene for a Bacillus alpha-amylase in Bacillus subtilis cells: enzymatic properties and crystallization of the recombinant enzyme (1998), Biosci. Biotechnol. Biochem., 62, 1720-1725.
[Iefuji 1996] Iefuji, H.; Chino, M.; Kato, M.; Iimura, Y. Raw-starch-digesting and thermostable alpha-amylase from the yeast Cryptococcus sp. S-2: purification, characterization, cloning and sequencing (1996), Biochem. J., 318, 989-996.
[Terashima 1996b] Terashima, M.; Katoh, S. Modification of alpha-amylase functions by protein engineering (1996), Ann. N. Y. Acad. Sci., 799, 65-69.
[Liu 1992] Liu, S.C.; Ogretmen, B.; Chuang, Y.Y.; Stark, B.C. Selection and characterization of alpha-amylase-overproducing recombinant Escherichia coli containing the bacterial hemoglobin gene (1992), Appl. Microbiol. Biotechnol., 38, 239-242.
[Rodriguez Sanoja 2000] Rodriguez Sanoja, R.; Morlon-Guyot, J.; Jore, J.; Pintado, J.; Juge, N.; Guyot, J.P. Comparative characterization of complete and truncated forms of Lactobacillus amylovorus alpha-amylase and role of the C-terminal direct repeats in raw-starch binding (2000), Appl. Environ. Microbiol., 66, 3350-3356.
[Ramasubbu 2004] Ramasubbu, N.; Sundar, K.; Ragunath, C.; Rafi, M.M. Structural studies of a Phe256Trp mutant of human salivary alpha-amylase: implications for the role of a conserved water molecule in enzyme activity (2004), Arch. Biochem. Biophys., 421, 115-124.
[Rydberg 2002] Rydberg, E.H.; Li, C.; Maurus, R.; Overall, C.M.; Brayer, G.D.; Withers, S.G. Mechanistic analyses of catalysis in human pancreatic alpha-amylase: detailed kinetic and structural studies of mutants of three conserved carboxylic acids (2002), Biochemistry, 41, 4492-4502.
[Chang 2003] Chang, C.T.; Lo, H.F.; Chi, M.C.; Yao, C.Y.; Hsu, W.H.; Lin, L.L. Identification of essential histidine residues in a recombinant alpha-amylase of thermophilic and alkalophilic Bacillus sp. strain TS-23 (2003), Extremophiles, 7, 505-509.
[Suvd 2001] Suvd, D.; Fujimoto, Z.; Takase, K.; Matsumura, M.; Mizuno, H. Crystal structure of Bacillus stearothermophilus alpha-amylase: possible factors determining the thermostability (2001), J. Biochem., 129, 461-468.
[D'Amico 2003] D'Amico, S.; Gerday, C.; Feller, G. Temperature adaptation of proteins: engineering mesophilic-like activity and stability in a cold-adapted alpha-amylase (2003), J. Mol. Biol., 332, 981-988.
[Wong 2002] Wong, D.W.S.; Batt, S.B.; Robertson, G.H. Characterization of active barley alpha-amylase 1 expressed and secreted by Saccharomyces cerevisiae (2002), J. Protein Chem., 20, 619-623.
[Tull 2001] Tull, D.; Gottschalk, T.E.; Svendsen, I.; Kramhoft, B.; Phillipson, B.A.; Bisgard-Frantzen, H.; Olsen, O.; Svensson, B. Extensive N-glycosylation reduces the thermal stability of a recombinant alkalophilic Bacillus alpha-amylase produced in Pichia pastoris (2001), Protein Expr. Purif., 21, 13-23.
[Kato 2001] Kato, S.; Ishibashi, M.; Tatsuda, D.; Tokunaga, H.; Tokunaga, M. Efficient expression, purification and characterization of mouse salivary alpha-amylase secreted from methylotrophic yeast, Pichia pastoris (2001), Yeast, 18, 643-655.
[Ballschmiter 2006] Ballschmiter, M.; Fuetterer, O.; Liebl, W. Identification and characterization of a novel intracellular alkaline alpha-amylase from the hyperthermophilic bacterium Thermotoga maritima MSB8 (2006), Appl. Environ. Microbiol., 72, 2206-2211.
[Li 2005] Li, C.; Begum, A.; Numao, S.; Park, K.H.; Withers, S.G.; Brayer, G.D. Acarbose rearrangement mechanism implied by the kinetic and structural analysis of human pancreatic alpha-amylase in complex with analogues and their elongated counterparts (2005), Biochemistry, 44, 3347-3357.
[Juge 2006] Juge, N.; Nohr, J.; Le Gal-Coeffet, M.F.; Kramhoft, B.; Furniss, C.S.; Planchot, V.; Archer, D.B.; Williamson, G.; Svensson, B. The activity of barley alpha-amylase on starch granules is enhanced by fusion of a starch binding domain from Aspergillus niger glucoamylase (2006), Biochim. Biophys. Acta, 1764, 275-284.
[Ezeji 2005] Ezeji, T.C.; Wolf, A.; Bahl, H. Isolation, characterization, and identification of Geobacillus thermodenitrificans HRO10, an alpha-amylase and alpha-glucosidase producing thermophile (2005), Can. J. Microbiol., 51, 685-693.
[Darias 2006] Darias, M.J.; Murray, H.M.; Gallant, J.W.; Astola, A.; Douglas, S.E.; Yufera, M.; Martinez-Rodriguez, G. Characterization of a partial alpha-amylase clone from red porgy (Pagrus pagrus): expression during larval development (2006), Comp. Biochem. Physiol. B, 143, 209-218.
[Sakai 2004] Sakai, T.; Satake, H.; Minakata, H.; Takeda, M. Characterization of crustacean cardioactive peptide as a novel insect midgut factor: isolation, localization, and stimulation of alpha-amylase activity and gut contraction (2004), Endocrinology, 145, 5671-5678.
[Mizuno 2004] Mizuno, M.; Tonozuka, T.; Uechi, A.; Ohtaki, A.; Ichikawa, K.; Kamitori, S.; Nishikawa, A.; Sakano, Y. The crystal structure of Thermoactinomyces vulgaris R-47 alpha-amylase II (TVA II) complexed with transglycosylated product (2004), Eur. J. Biochem., 271, 2530-2538.
[Hutcheon 2005] Hutcheon, G.W.; Vasisht, N.; Bolhuis, A. Characterisation of a highly stable alpha-amylase from the halophilic archaeon Haloarcula hispanica (2005), Extremophiles, 9, 487-495.
[Bak-Jensen 2004] Bak-Jensen, K.S.; Andre, G.; Gottschalk, T.E.; Paes, G.; Tran, V.; Svensson, B. Tyrosine 105 and threonine 212 at outermost substrate binding subsites -6 and +4 control substrate specificity, oligosaccharide cleavage patterns, and multiple binding modes of barley alpha-amylase 1 (2004), J. Biol. Chem., 279, 10093-10102.
[Grzybowska 2004] Grzybowska, B.; Szweda, P.; Synowiecki, J. Cloning of the thermostable alpha-amylase gene from Pyrococcus woesei in Escherichia coli: isolation and some properties of the enzyme (2004), Mol. Biotechnol., 26, 101-110.
[Demirkan 2005] Demirkan, E.S.; Mikami, B.; Adachi, M.; Higasa, T.; Utsumi, S. alpha-Amylase from B. amyloliquefaciens: purification, characterization, raw starch degradation and expression in E. coli (2005), Process Biochem., 40, 2629-2636.
[Lyhne-Iversen 2006] Lyhne-Iversen, L.; Hobley, T.J.; Kaasgaard, S.G.; Harris, P. Structure of Bacillus halmapalus alpha-amylase crystallized with and without the substrate analogue acarbose and maltose (2006), Acta Crystallogr. Sect. F, 62, 849-854.
[Maurus 2008] Maurus, R.; Begum, A.; Williams, L.K.; Fredriksen, J.R.; Zhang, R.; Withers, S.G.; Brayer, G.D. Alternative catalytic anions differentially modulate human alpha-amylase activity and specificity (2008), Biochemistry, 47, 3332-3344.
[Murakami 2007] Murakami, S.; Nishimoto, H.; Toyama, Y.; Shimamoto, E.; Takenaka, S.; Kaulpiboon, J.; Prousoontorn, M.; Limpaseni, T.; Pongsawasdi, P.; Aoki, K. Purification and characterization of two alkaline, thermotolerant alpha-amylases from Bacillus halodurans 38C-2-1 and expression of the cloned gene in Escherichia coli (2007), Biosci. Biotechnol. Biochem., 71, 2393-2401.
[Bozonnet 2007] Bozonnet, S.; Jensen, M.T.; Nielsen, M.M.; Aghajari, N.; Jensen, M.H.; Kramhoft, B.; Willemoes, M.; Tranier, S.; Haser, R.; Svensson, B. The pair of sugar tongs site on the non-catalytic domain C of barley alpha-amylase participates in substrate binding and activity (2007), FEBS J., 274, 5055-5067.
[Junior 2006] Junior, A.V.; do Nascimento, J.R.; Lajolo, F.M. Molecular cloning and characterization of an alpha-amylase occurring in the pulp of ripening bananas and its expression in Pichia pastoris (2006), J. Agric. Food Chem., 54, 8222-8228.
[Suganuma 2007] Suganuma, T.; Fujita, K.; Kitahara, K. Some distinguishable properties between acid-stable and neutral types of alpha-amylases from acid-producing koji (2007), J. Biosci. Bioeng., 104, 353-362.
[Wang 2007] Wang, L.; Zhou, Q.; Chen, H.; Chu, Z.; Lu, J.; Zhang, Y.; Yang, S. Efficient solubilization, purification of recombinant extracellular alpha-amylase from Pyrococcus furiosus expressed as inclusion bodies in Escherichia coli (2007), J. Ind. Microbiol. Biotechnol., 34, 187-192.
[van der Kaaij 2007] van der Kaaij, R.M.; Janecek, S.; van der Maarel, M.J.; Dijkhuizen, L. Phylogenetic and biochemical characterization of a novel cluster of intracellular fungal alpha-amylase enzymes (2007), Microbiology, 153, 4003-4015.
[Uma Maheswar Rao 2008] Uma Maheswar Rao, J.L.; Satyanarayana, T. Biophysical and biochemical characterization of a hyperthermostable and Ca2+ -independent alpha-amylase of an extreme thermophile Geobacillus thermoleovorans (2008), Appl. Biochem. Biotechnol., 150, 205-219.
[Liu 2008b] Liu, Y.H.; Lu, F.P.; Li, Y.; Wang, J.L.; Gao, C. Acid stabilization of Bacillus licheniformis alpha amylase through introduction of mutations (2008), Appl. Microbiol. Biotechnol., 80, 795-803.
[Tateno 2009] Tateno, T.; Okada, Y.; Tsuchidate, T.; Tanaka, T.; Fukuda, H.; Kondo, A. Direct production of cadaverine from soluble starch using Corynebacterium glutamicum coexpressing alpha-amylase and lysine decarboxylase (2009), Appl. Microbiol. Biotechnol., 82, 115-121.
[Gyemant 2009] Gyemant, G.; Zajacz, A.; Becsi, B.; Ragunath, C.; Ramasubbu, N.; Erdodi, F.; Batta, G.; Kandra, L. Evidence for pentagalloyl glucose binding to human salivary alpha-amylase through aromatic amino acid residues (2009), Biochim. Biophys. Acta, 1794, 291-296.
[Tripathi 2008] Tripathi, P.; Hofmann, H.; Kayastha, A.M.; Ulbrich-Hofmann, R. Conformational stability and integrity of alpha-amylase from mung beans: evidence of kinetic intermediate in GdmCl-induced unfolding (2008), Biophys. Chem., 137, 95-99.
[Khemakhem 2009] Khemakhem, B.; Ali, M.B.; Aghajari, N.; Juy, M.; Haser, R.; Bejar, S. Engineering of the alpha-amylase from Geobacillus stearothermophilus US100 for detergent incorporation (2009), Biotechnol. Bioeng., 102, 380-389.
[Nikapitiya 2009] Nikapitiya, C.; Oh, C.; Whang, I.; Kim, C.G.; Lee, Y.H.; Kim, S.J.; Lee, J. Molecular characterization, gene expression analysis and biochemical properties of alpha-amylase from the disk abalone, Haliotis discus discus (2009), Comp. Biochem. Physiol. B, 152, 271-281.
[Nielsen 2008] Nielsen, M.M.; Seo, E.S.; Bozonnet, S.; Aghajari, N.; Robert, X.; Haser, R.; Svensson, B. Multi-site substrate binding and interplay in barley alpha-amylase 1 (2008), FEBS Lett., 582, 2567-2571.
[Yuk 2008] Yuk, J.B.; Choi, S.H.; Lee, T.H.; Jang, M.U.; Park, J.M.; Yi, A.R.; Svensson, B.; Kim, T.J. Effects of calcium ion concentration on starch hydrolysis of barley alpha-amylase isozymes (2008), J. Microbiol. Biotechnol., 18, 730-734.
[Tan 2008] Tan, T.C.; Mijts, B.N.; Swaminathan, K.; Patel, B.K.; Divne, C. Crystal structure of the polyextremophilic alpha-amylase AmyB from Halothermothrix orenii: details of a productive enzyme-substrate complex and an N-domain with a role in binding raw starch (2008), J. Mol. Biol., 378, 852-870.
[Ghollasi 2010] Ghollasi, M.; Khajeh, K.; Naderi-Manesh, H.; Ghasemi, A. Engineering of a Bacillus alpha-amylase with improved thermostability and calcium independency (2010), Appl. Biochem. Biotechnol., 162, 444-459.
[Reyes-Sosa 2010] Reyes-Sosa, F.M.; Molina-Heredia, F.P.; De la Rosa, M.A. A novel alpha-amylase from the cyanobacterium Nostoc sp. PCC 7119 (2010), Appl. Microbiol. Biotechnol., 86, 131-141.
[Park 2010] Park, K.M.; Jun, S.Y.; Choi, K.H.; Park, K.H.; Park, C.S.; Cha, J. Characterization of an exo-acting intracellular alpha-amylase from the hyperthermophilic bacterium Thermotoga neapolitana (2010), Appl. Microbiol. Biotechnol., 86, 555-566.
[Santa-Maria 2009] Santa-Maria, M.C.; Chou, C.J.; Yencho, G.C.; Haigler, C.H.; Thompson, W.F.; Kelly, R.M.; Sosinski, B. Plant cell calcium-rich environment enhances thermostability of recombinantly produced alpha-amylase from the hyperthermophilic bacterium Thermotoga maritima (2009), Biotechnol. Bioeng., 104, 947-956.
[Eom 2009] Eom, H.J.; Moon, J.S.; Seo, E.Y.; Han, N.S. Heterologous expression and secretion of Lactobacillus amylovorus alpha-amylase in Leuconostoc citreum (2009), Biotechnol. Lett., 31, 1783-1788.
[Liu 2010a] Liu, Y.; Lu, F.; Chen, G.; Snyder, C.L.; Sun, J.; Li, Y.; Wang, J.; Xiao, J. High-level expression, purification and characterization of a recombinant medium-temperature alpha-amylase from Bacillus subtilis (2010), Biotechnol. Lett., 32, 119-124.
[Mollania 2010] Mollania, N.; Khajeh, K.; Hosseinkhani, S.; Dabirmanesh, B. Purification and characterization of a thermostable phytate resistant alpha-amylase from Geobacillus sp. LH8 (2010), Int. J. Biol. Macromol., 46, 27-36.
[Priyadharshini 2010a] Priyadharshini, R.; Hemalatha, D.; Gunasekaran, P. Role of Val289 residue in the alpha-amylase of Bacillus amyloliquefaciens MTCC 610: An analysis by site directed mutagenesis (2010), J. Microbiol. Biotechnol., 20, 563-568.
[Kim 2010] Kim, J.H.; Kim, H.R.; Lim, M.H.; Ko, H.M.; Chin, J.E.; Lee, H.B.; Kim, I.C.; Bai, S. Construction of a direct starch-fermenting industrial strain of Saccharomyces cerevisiae producing glucoamylase, alpha-amylase and debranching enzyme (2010), Biotechnol. Lett., 32, 713-719.
[Galdino 2011] Galdino, A.S.; Silva, R.N.; Lottermann, M.T.; Alvares, A.C.; de Moraes, L.M.; Torres, F.A.; de Freitas, S.M.; Ulhoa, C.J. Biochemical and structural characterization of Amy1: an alpha-amylase from Cryptococcus flavus expressed in Saccharomyces cerevisiae (2011), Enzyme Res., 2011, 157294.
[Chi 2010] Chi, M.C.; Chen, Y.H.; Wu, T.J.; Lo, H.F.; Lin, L.L. Engineering of a truncated alpha-amylase of Bacillus sp. strain TS-23 for the simultaneous improvement of thermal and oxidative stabilities (2010), J. Biosci. Bioeng., 109, 531-538.
[Wasko 2010] Wasko, A.; Polak-Berecka, M.; Targonski, Z. A new protein of alpha-amylase activity from Lactococcus lactis (2010), J. Microbiol. Biotechnol., 20, 1307-1313.
[Priyadharshini 2010b] Priyadharshini, R.; Manoharan, S.; Hemalatha, D.; Gunasekaran, P. Repeated random mutagenesis of alpha-amylase from Bacillus licheniformis for improved pH performance (2010), J. Microbiol. Biotechnol., 20, 1696-1701.
[Hostinova 2010] Hostinova, E.; Janecek, S.; Gasperik, J. Gene sequence, bioinformatics and enzymatic characterization of alpha-amylase from Saccharomycopsis fibuligera KZ (2010), Protein J., 29, 355-364.
[Koropatkin 2010] Koropatkin, N.M.; Smith, T.J. SusG: a unique cell-membrane-associated alpha-amylase from a prominent human gut symbiont targets complex starch molecules (2010), Structure, 18, 200-215.
[Dong 1997] Dong, G.; Vieille, C.; Savchenko, A.; Zeikus, J. Cloning, sequencing, and expression of the gene encoding extracellular alpha-amylase from Pyrococcus furiosus and biochemical characterization of the recombinant enzyme (1997), Appl. Environ. Microbiol., 63, 3569-3576.
[Tachibana 1996] Tachibana, Y.; Mendez Leclerre, M.; Fujiwara, S.; Takagi, M.; Imanaka, T. Cloning and expression of the alpha-amylase gene from the hyperthermophilic archaeon Pyrococcus sp. KOD 1, and characterization of the enzyme (1996), J. Ferment. Bioeng., 82, 224-232.
[Leveque 2000] Leveque, E.; Haye, B.; Belarbi, A. Cloning and expression of an alpha-amylase encoding gene from the hyperthermophilic archaebacterium Thermococcus hydrothermalis and biochemical characterisation of the recombinant enzyme (2000), FEMS Microbiol. Lett., 186, 67-71.
[Haseltine 1999b] Haseltine, C.; Montalvo-Rodriguez, R.; Bini, E.; Carl, A.; Blum, P. Coordinate transcriptional control in the hyperthermophilic archaeon Sulfolobus solfataricus (1999), J. Bacteriol., 181, 3920-3927.
[Lim 2007] Lim, J.K.; Lee, H.S.; Kim, Y.J.; Bae, S.S.; Jeon, J.H.; Kang, S.G.; Lee, J.H. Critical factors to high thermostability of an alpha-amylase from hyperthermophilic archaeon Thermococcus onnurineus NA1 (2007), J. Microbiol. Biotechnol., 17, 1242-1248.
[Yang 2006] Yang, Z.Q.; Li, Y.N. Zhang, Z.F.; Wang, Y.; Shen, G.F. Expression of the gene coding for a thermostable alpha-amylase from Pyrococcus furious in Chiamydomonas reinhardtii chloroplast (2006), Sheng Wu Gong Cheng Xue Bao, 22, 545-549.
[Onodera 2013] Onodera, M.; Yatsunami, R.; Tsukimura, W.; Fukui, T.; Nakasone, K.; Takashina, T.; Nakamura, S. Gene analysis, expression, and characterization of an intracellular alpha-amylase from the extremely halophilic archaeon Haloarcula japonica (2013), Biosci. Biotechnol. Biochem., 77, 281-288.
[Vester 2015] Vester, J.; Glaring, M.; Stougaard, P. An exceptionally cold-adapted alpha-amylase from a metagenomic library of a cold and alkaline environment (2015), Appl. Microbiol. Biotechnol., 99, 717-727.
[Yang 2013] Yang, G.; Yang, G.; Aprile, L.; Turturo, V.; Pucciarelli, S.; Pucciarelli, S.; Miceli, C. Characterization and comparative analysis of psychrophilic and mesophilic alpha-amylases from Euplotes species: a contribution to the understanding of enzyme thermal adaptation (2013), Biochem. Biophys. Res. Commun., 438, 715-720.
[Mizutani 2012] Mizutani, K.; Toyoda, M.; Otake, Y.; Yoshioka, S.; Takahashi, N.; Mikami, B. Structural and functional characterization of recombinant medaka fish alpha-amylase expressed in yeast Pichia pastoris (2012), Biochim. Biophys. Acta, 1824, 954-962.
[Karim 2018] Karim, K.M.R.; Husaini, A.; Sing, N.N.; Sinang, F.M.; Roslan, H.A.; Hussain, H. Purification of an alpha amylase from Aspergillus flavus NSH9 and molecular characterization of its nucleotide gene sequence (2018), 3 Biotech, 8, 204 .
[Kim 2017] Kim, S.M.; Park, H.; Choi, J.I. Cloning and characterization of cold-adapted alpha-amylase from antarctic Arthrobacter agilis (2017), Appl. Biochem. Biotechnol., 181, 1048-1059 .
[Zhou 2018] Zhou, J.; Li, Z.; Zhang, H.; Wu, J.; Ye, X.; Dong, W.; Jiang, M.; Huang, Y.; Cui, Z. Novel maltogenic amylase CoMA from Corallococcus sp. strain EGB catalyzes the conversion of maltooligosaccharides and soluble starch to maltose (2018), Appl. Environ. Microbiol., 84, e00152-18 .
[Peng 2018] Peng, H.; Li, R.; Li, F.; Zhai, L.; Zhang, X.; Xiao, Y.; Gao, Y. Extensive hydrolysis of raw rice starch by a chimeric alpha-amylase engineered with alpha-amylase (AmyP) and a starch-binding domain from Cryptococcus sp. S-2 (2018), Appl. Microbiol. Biotechnol., 102, 743-750 .
[Dou 2018] Dou, S.; Chi, N.; Zhou, X.; Zhang, Q.; Pang, F.; Xiu, Z. Molecular cloning, expression, and biochemical characterization of a novel cold-active alpha-amylase from Bacillus sp. dsh19-1 (2018), Extremophiles, 22, 739-749 .
[Gai 2018] Gai, Y.; Chen, J.; Zhang, S.; Zhu, B.; Zhang, D. Property improvement of alpha-amylase from Bacillus stearothermophilus by deletion of amino acid residues arginine 179 and glycine 180 (2018), Food Technol. Biotechnol., 56, 58-64 .
[Wu 2018] Wu, X.; Wang, Y.; Tong, B.; Chen, X.; Chen, J. Purification and biochemical characterization of a thermostable and acid-stable alpha-amylase from Bacillus licheniformis B4-423 (2018), Int. J. Biol. Macromol., 109, 329-337 .
[Jung 2019] Jung, J.H.; An, Y.K.; Son, S.Y.; Jeong, S.Y.; Seo, D.H.; Kim, M.K.; Park, C.S. Characterization of a novel extracellular alpha-amylase from Ruminococcus bromii ATCC 27255 with neopullulanase-like activity (2019), Int. J. Biol. Macromol., 130, 605-614 .
[Allala 2019] Allala, F.; Bouacem, K.; Boucherba, N.; Azzouz, Z.; Mechri, S.; Sahnoun, M.; Benallaoua, S.; Hacene, H.; Jaouadi, B.; Bouanane-Darenfed, A. Purification, biochemical, and molecular characterization of a novel extracellular thermostable and alkaline alpha-amylase from Tepidimonas fonticaldi strain HB23 (2019), Int. J. Biol. Macromol., 132, 558-574 .
[Roy 2015] Roy, J.K.; Manhar, A.K.; Nath, D.; Mandal, M.; Mukherjee, A.K. Cloning and extracellular expression of a raw starch digesting alpha-amylase (Blamy-I) and its application in bioethanol production from a non-conventional source of starch (2015), J. Basic Microbiol., 55, 1287-1298 .
[Emampour 2015] Emampour, M.; Noghabi, K.; Zahiri, H. Molecular cloning and biochemical characterization of a novel cold-adapted alpha-amylase with multiple extremozyme characteristics (2015), J. Mol. Catal. B, 111, 79-86 .
[Yang 2016] Yang, J.; Li, L.; Xiao, Y.; Li, J.; Long, L.; Wang, F.; Zhang, S. Identification and thermoadaptation engineering of thermostability conferring residue of deep sea bacterial alpha-amylase AMY121 (2016), J. Mol. Catal. B, 126, 56-63 .
[Jiang 2015] Jiang, T.; Cai, M.; Huang, M.; He, H.; Lu, J.; Zhou, X.; Zhang, Y. Characterization of a thermostable raw-starch hydrolyzing alpha-amylase from deep-sea thermophile Geobacillus sp. (2015), Protein Expr. Purif., 114, 15-22 .
[Xu 2018] Xu, Q.; Cao, Y.; Li, X.; Liu, L.; Qin, S.; Wang, Y.; Cao, Y.; Xu, H.; Qiao, D. Purification and characterization of a novel intracellular alpha-amylase with a wide variety of substrates hydrolysis and transglycosylation activity from Paenibacillus sp. SSG-1 (2018), Protein Expr. Purif., 144, 62-70 .
[Sanchez 2019] Sanchez, A.C.; Ravanal, M.C.; Andrews, B.A.; Asenjo, J.A. Heterologous expression and biochemical characterization of a novel cold-active alpha-amylase from the Antarctic bacteria Pseudoalteromonas sp. 2-3 (2019), Protein Expr. Purif., 155, 78-85 .